RHEA:42168: 20alpha-hydroxy-5beta-pregnan-3-one + NADP(+) = 5beta-pregnan-3,20-dione + NADPH + H(+)

Left side:
- 20alpha-hydroxy-5beta-pregnan-3-one [5β-pregnan-20α-ol-3-one]: CHEBI:78666; formula C21H34O2, charge 0; SMILES C[C@H](O)[C@H]1CC[C@H]2[C@@H]3CC[C@@H]4CC(=O)CC[C@]4(C)[C@H]3CC[C@]12C
- NADP(+) [NADP(3−)]: CHEBI:58349; formula C21H25N7O17P3, charge -3; SMILES NC(=O)c1ccc[n+]([C@@H]2O[C@H](COP(=O)([O-])OP(=O)([O-])OC[C@H]3O[C@@H](n4cnc5c(N)ncnc54)[C@H](OP(=O)([O-])[O-])[C@@H]3O)[C@@H](O)[C@H]2O)c1
Right side:
- 5beta-pregnan-3,20-dione [5β-pregnane-3,20-dione]: CHEBI:30154; formula C21H32O2, charge 0; SMILES CC(=O)[C@H]1CC[C@H]2[C@@H]3CC[C@@H]4CC(=O)CC[C@]4(C)[C@H]3CC[C@]12C
- NADPH [NADPH(4−)]: CHEBI:57783; formula C21H26N7O17P3, charge -4; SMILES NC(=O)C1=CN([C@@H]2O[C@H](COP(=O)([O-])OP(=O)([O-])OC[C@H]3O[C@@H](n4cnc5c(N)ncnc54)[C@H](OP(=O)([O-])[O-])[C@@H]3O)[C@@H](O)[C@H]2O)C=CC1
- H(+) [hydron]: CHEBI:15378; formula H, charge 1; SMILES [H+]
Reaction SMILES (left to right): [H][C@]12CC[C@]3([H])[C@]([H])(CC[C@@]4(C)[C@@]3([H])CC[C@]4([H])[C@H](C)O)[C@@]1(C)CCC(=O)C2.NC(=O)C1=CC=C[N+]([C@@H]2O[C@H](COP(=O)([O-])OP(=O)([O-])OC[C@H]3O[C@@H](N4C=NC5=C4N=CN=C5N)[C@H](OP(=O)([O-])[O-])[C@@H]3O)[C@@H](O)[C@H]2O)=C1>>[H][C@]12CC[C@]3([H])[C@]([H])(CC[C@]4(C)[C@@H](C(C)=O)CC[C@@]34[H])[C@@]1(C)CCC(=O)C2.NC(=O)C1=CN([C@@H]2O[C@H](COP(=O)([O-])OP(=O)([O-])OC[C@H]3O[C@@H](N4C=NC5=C4N=CN=C5N)[C@H](OP(=O)([O-])[O-])[C@@H]3O)[C@@H](O)[C@H]2O)C=CC1.[H+]
Status: approved, chemically balanced.

Enzymes curated in Swiss-Prot (9 proteins, 5 organisms):
- Homo sapiens (Human): AKR1C4, Aldo-keto reductase family 1 member C4 (P17516; physiological direction right-to-left; experimental; PMID:12604236); AKR1C2, Aldo-keto reductase family 1 member C2 (P52895; physiological direction right-to-left; experimental; PMID:11995921, PMID:12604236); AKR1C1, Aldo-keto reductase family 1 member C1 (Q04828; physiological direction right-to-left; experimental; PMID:10998348, PMID:12604236)
- Macaca fuscata fuscata (Japanese macaque): AKR1C4, Aldo-keto reductase family 1 member C4 (Q95JH4; physiological direction right-to-left; experimental; PMID:15618685); AKR1C1, Aldo-keto reductase family 1 member C1 (Q95JH6; physiological direction right-to-left; by similarity)
- Bos taurus (Bovine): AKR1C4, Aldo-keto reductase family 1 member C4 (P52898; physiological direction right-to-left; by similarity)
- Macaca fascicularis (Crab-eating macaque) (Cynomolgus monkey): AKR1C4, Aldo-keto reductase family 1 member C4 (Q95JH5; physiological direction right-to-left; by similarity); AKR1C1, Aldo-keto reductase family 1 member C1 (Q95JH7; physiological direction right-to-left; by similarity)
- Pongo abelii (Sumatran orangutan) (Pongo pygmaeus abelii): AKR1C1, Aldo-keto reductase family 1 member C1 (Q5REQ0; physiological direction right-to-left; by similarity)

Literature: PMID:10998348, PMID:12604236
